Organism: Yersinia enterocolitica serotype O:8 / biotype 1B (strain NCTC 13174 / 8081)

Sub-pathway: AMP from ADP
Step 1 of 1: Adenylate kinase, gene adk (YE3089), UniProt A1JNB1, EC 2.7.4.3
  AMP + ATP = 2 ADP [RHEA:12973]
  Location: Cytoplasm
  Function: Catalyzes the reversible transfer of the terminal phosphate group between ATP and AMP. Plays an important role in cellular energy homeostasis and in adenine nucleotide metabolism.
  Evidence for the pathway: by sequence model

Sub-pathway: AMP from adenine
Step 1 of 1: Adenine phosphoribosyltransferase, gene apt (YE3094), UniProt A1JNC2, EC 2.4.2.7
  AMP + diphosphate = 5-phospho-alpha-D-ribose 1-diphosphate + adenine [RHEA:16609]
  Location: Cytoplasm
  Evidence for the pathway: by sequence model

Pathway: AMP biosynthesis via salvage pathway (purine metabolism) in Yersinia enterocolitica serotype O:8 / biotype 1B (strain NCTC 13174 / 8081).
